Caption: Successful exogenous transport and metabolic pathways introduced in S. cerevisiae. Reported improvements of pentose utilization in yeast (as described in the text) are depicted in this schematic. (A) Bacterial xylose isomerase pathway; (B) fungal xylose oxidoreductase pathway; (C) Fungal arabinose oxidoreductase pathway; (D) Bacterial arabinose isomerase pathway. The genes used to accomplish the enzymatic step are italicized. Heterologous steps are indicated by dashed lines.
Paper: Optimizing pentose utilization in yeast: the need for novel tools and approaches. Eric Young, et al. Biotechnol Biofuels. 2010;3:24-24. PMC2993683, F1
Pathway figure: Successful exogenous transport and metabolic pathways introduced in S
